Kinetic measurements of one enzymatic reaction
Bifidobacterium breve: beta-D-fucosidase (EC 3.2.1.38), P94248. Source: Purification and characterization of beta-D-glucosidase (beta-D-fucosidase) from Bifidobacterium breve clb acclimated to cellobiose (PMID 9063964).
  forward direction; rate law Michaelis-Menten; pH 5.5, 37 °C; Km(p-Nitrophenyl-beta-D-fucoside) 0.0007 M, concentration(unknown compound) 9.334e-09 to 3.233e-07 katal l^-1, concentration(p-Nitrophenyl-beta-D-fucoside) 0 to 0.0017 M, kcat 1.832 s^-1
Dalbergia nigrescens: beta-apiosyl-beta-glucosidase (EC 3.2.1.161), A3RF67. Source: Purification of an isoflavonoid 7-O-beta-apiosyl-glucoside beta-glycosidase and its substrates from Dalbergia nigrescens Kurz (PMID 16098548).
  forward direction; tissue seed
  forward direction; tissue seed; rate law Michaelis-Menten; pH 5, 30 °C; kcat 7 s^-1, Km(p-Nitrophenyl-beta-D-fucoside) 0.0018 M, kcat/Km(p-Nitrophenyl-beta-D-fucoside) 4020 M^-1 s^-1
Mus musculus: beta-galactosidase (EC 3.2.1.23), Glb1 (P23780). Source: Biochemical and immunological studies of purified mouse beta-galactosidase (PMID 1176446).
  forward direction; tissue liver; concentration(Enzyme) 1.667e-07 mol s^-1 g^-1, specific enz. activity 3.111e-05 mol s^-1 g^-1, concentration(p-Nitrophenyl-beta-D-fucoside) 0.005 M
Oryctolagus cuniculus: beta-galactosidase (EC 3.2.1.23).
  forward direction; rate law Michaelis-Menten; pH 7.5, 37 °C; Km(p-Nitrophenyl-beta-D-fucoside) 0.0001 M, Vmax 4.78e-10 mol/s, concentration(p-Nitrophenyl-beta-D-fucoside) 0.00012 to 0.002 M
  forward direction; rate law Competitive inhibition; pH 7.5, 37 °C; concentration(D-Galactono-1,4-lactone) 0.01 to 0.08 M, concentration(p-Nitrophenyl-beta-D-fucoside) 0.00012 to 0.0016 M, Vmax 4.78e-10 mol/s, Km(p-Nitrophenyl-beta-D-fucoside) 0.0001 M, Ki(D-Galactono-1,4-lactone) 0.0045 M
Oryza sativa: beta-glucosidase (EC 3.2.1.21).
  forward direction; rate law Michaelis-Menten; recombinant; pH 5, 30 °C; Km(p-Nitrophenyl-beta-D-fucoside) 0.0005 ± 2e-05 M, concentration(p-Nitrophenyl-beta-D-fucoside) 0.0001 to 0.0025 M, kcat/Km(p-Nitrophenyl-beta-D-fucoside) 6.7e+04 M^-1 s^-1, kcat 33.5 ± 0.7 s^-1
Oryza sativa: beta-glucosidase (EC 3.2.1.21), BGLU7 (Q75I93). Source: Beta-glucosidase, exo-beta-glucanase and pyridoxine transglucosylase activities of rice BGlu1 (PMID 14692878).
  forward direction; rate law Michaelis-Menten; recombinant; pH 5, 30 °C; kcat 13.34 ± 0.17 s^-1, kcat/Km(p-Nitrophenyl-beta-D-fucoside) 5.75e+04 ± 2100 M^-1 s^-1, Km(p-Nitrophenyl-beta-D-fucoside) 0.00023 ± 1e-05 M
Secale cereale: beta-glucosidase (EC 3.2.1.21).
  forward direction; pH 5.5, 30 °C; Km(p-Nitrophenyl-beta-D-fucoside) 0.000616 M, Vmax 0.001671 katal g^-1
Triticum aestivum: beta-glucosidase (EC 3.2.1.21).
  forward direction; pH 5.5, 30 °C; Vmax 0.00108 katal g^-1, Km(p-Nitrophenyl-beta-D-fucoside) 0.00067 M

Reaction: H2O + p-Nitrophenyl-beta-D-fucoside <-> beta-D-Fucose + p-Nitrophenol (SABIO-RK)